SBML model, repository wikipathways/SARS-CoV-2-WikiPathways: WP4877
Converted automatically from a diagram. The converter did not recognize some arrows, so a reaction below may stand for an inhibition or another kind of link.

Publication: PMID 31226023

This pathway describes the activation of the human MAPK signaling system during human coronavirus infection. The information is based on the review of Fung and Liu, Figure 7 [10.1146/annurev-micro-020518-115759]. The MAPK signaling system is an important system to regulate response to different environmental stimuli, e.g. inflammation upon an infection. Their downstream effects include regulation of cell cycle, apoptosis, differentiation and immune response. During corona virus infection three MAPK signaling pathways were studied and described. The p38 pathway (MAPK11 - 14) leads to stimulation of apoptosis via CHOP (DDIT3) while the ERK pathway (MAPK1 and MAPK3) counteracts apoptosis stimulation and supports cell survival by stimulation of ATF2 and FOS. The JNK pathway (MAPK 8-10) inhibits cell survival protein BCL2 thus stimulating apoptosis but also stimulating the AP1 complex that leads to the production of effectors to fight the infection. The interplay of apoptosis stimulation and cell survival is not yet fully understood in SARS-CoV infection.
[DataNode:-] Empty GraphId found. Replacing with: gen_dn_0 [DataNode:-] Empty GraphId found. Replacing with: gen_dn_1 [DataNode:-] Empty GraphId found. Replacing with: gen_dn_2 [DataNode:-] Empty GraphId found. Replacing with: gen_dn_3 [DataNode:-] Empty GraphId found. Replacing with: gen_dn_4 [DataNode:-] Empty GraphId found. Replacing with: gen_dn_5 [DataNode:-] Empty GraphId found. Replacing with: gen_dn_6 [DataNode:-] Empty GraphId found. Replacing with: gen_dn_7 [DataNode:-] Empty GraphId found. Replacing with: gen_dn_8 [DataNode:-] Empty GraphId found. Replacing with: gen_dn_9 [DataNode:-] Empty GraphId found. Replacing with: gen_dn_10 [DataNode:-] Empty GraphId found. Replacing with: gen_dn_11 [STIMULATION:id7c30bf1f] Invalid interaction type. [STIMULATION:id63f652b7] Invalid interaction type. [STIMULATION:idc1c0f088] Invalid interaction type. [STIMULATION:id198c85f] Invalid interaction type. [STIMULATION:id62eba7d3] Invalid interaction type. [TRANSCRIPTION_TRANSLATION:ide8866e40] Invalid interaction type. [TRANSCRIPTION_TRANSLATION:ea117] Invalid interaction type. [STIMULATION:id3d6c0762] Invalid interaction type. [STIMULATION:ide06bd151] Invalid interaction type. [STIMULATION:ida2a9cdb0] Invalid interaction type. [STIMULATION:ideee7f970] Invalid interaction type. [STIMULATION:id54d4a9a9] Invalid interaction type. [STIMULATION:idc07c34c7] Invalid interaction type. [STIMULATION:idbeaaca30] Invalid interaction type. [TRANSCRIPTION_TRANSLATION:idc72f872e] Invalid interaction type. [STIMULATION:idda26811d] Invalid interaction type. [STIMULATION:id352f2389] Invalid interaction type. [STIMULATION:id80dca1f4] Invalid interaction type. [STIMULATION:ided0c8de7] Invalid interaction type. [STIMULATION:id589b86fe] Invalid interaction type. [STIMULATION:id2520366d] Invalid interaction type. [STIMULATION:id81131143] Invalid interaction type. [STIMULATION:id9808cc66] Invalid interaction type. [STIMULATION:id60fca41b] Invalid interaction type. [TRANSCRIPTION_TRANSLATION:ad2dd] Invalid interaction type. [STIMULATION:id79ad2aef] Invalid interaction type. [TRANSCRIPTION_TRANSLATION:f1e34] Invalid interaction type. [STIMULATION:idac31cf2f] Invalid interaction type. [STIMULATION:idfb2829ab] Invalid interaction type. [STIMULATION:id559f5826] Invalid interaction type. [STIMULATION:id1b1215f4] Invalid interaction type. [STIMULATION:id4b1d8b89] Invalid interaction type. [STIMULATION:id264ad72f] Invalid interaction type. [STIMULATION:ide012a8a5] Invalid interaction type. [STIMULATION:id392d909b] Invalid interaction type. [STIMULATION:idcac13c17] Invalid interaction type. [STIMULATION:id6fd5bed2] Invalid interaction type. [BiopaxReference:b6f] Publication type is not supported. [BiopaxReference:b6f] Publication type is not supported. [BiopaxReference:b6f] Publication type is not supported. [BiopaxReference:b6f] Publication type is not supported. [BiopaxReference:b6f] Publication type is not supported. [ReducedPhysicalStimulationReaction:ideee7f970] Reaction should contain only one reactant and one product. [ReducedPhysicalStimulationReaction:id589b86fe] Reaction should contain only one reactant and one product. [Complex:b956f] Empty element is invalid

Compartments: AP-1 complex (size 1); SARS (size 1); phos-S380 (size 1); Effectors to fight virus (size 1); phos-T573 (size 1); p38 pathway (size 1); JNK pathway (size 1); ERK pathway (size 1); default (size 1)

Species
- BST2: symbol species_0; in default; initial 0; GeneID 684
- e5ca8: symbol species_1; in default; initial 0
- MAPK3: symbol species_2; in default; initial 0; GeneID 5595. ERK1
- 3a [SARS]: symbol species_3; initial 0; UniProt P59632
- VLP: symbol species_4; in default; initial 0
- MAP2K7: symbol species_5; in default; initial 0; Ensembl ENSG00000076984. MKK7
- b90b1: symbol species_6; in default; initial 0
- IFITM2: symbol species_7; in default; initial 0; Ensembl ENSG00000185201
- e6b7b: symbol species_8; in default; initial 0
- f53ff: symbol species_9; in default; initial 0
- JUNB: symbol species_10; in default; initial 0; GeneID 3726
- afd54: symbol species_11; in default; initial 0
- MAPK12: symbol species_12; in default; initial 0; GeneID 6300. p38
- DDIT3: symbol species_13; in default; initial 0; Ensembl ENSG00000175197. CHOP
- Cell survival 
and proliferation: symbol species_14; in default; initial 0
- 3b [default]: symbol species_15; initial 0; UniProt P59633
- f9084: symbol species_16; in default; initial 0
- S [default]: symbol species_17; initial 0
- b9bb1: symbol species_18; in default; initial 0
- IFITM1: symbol species_19; in default; initial 0; Ensembl ENSG00000185885
- ca580: symbol species_20; in JNK pathway; initial 0
- MAPK1: symbol species_21; in default; initial 0; GeneID 5594. ERK2
- IFI27: symbol species_22; in default; initial 0; GeneID 3429
- RPS6KA1: symbol species_23; in default; initial 0; Ensembl ENSG00000117676. RSK
- MAPK14: symbol species_24; in default; initial 0; Ensembl ENSG00000112062. p38
- 7a [SARS]: symbol species_25; initial 0; UniProt P59635
- MAP3K10: symbol species_26; in default; initial 0; Ensembl ENSG00000130758. MLK2
- SARS, MERS, 
229E infection: symbol species_27; in default; initial 0
- 3a [default]: symbol species_28; initial 0; UniProt P59632
- FOS [default]: symbol species_29; initial 0; Ensembl ENSG00000170345. AP1
- MAP2K3: symbol species_30; in default; initial 0; Ensembl ENSG00000034152. MKK3
- MAP2K2: symbol species_31; in default; initial 0; Ensembl ENSG00000126934. MKK2
- dd506: symbol species_32; in default; initial 0
- Protein
synthesis: symbol species_33; in default; initial 0
- Autophagy: symbol species_34; in default; initial 0
- IFITM3 [default]: symbol species_35; initial 0; Ensembl ENSG00000142089
- ee4e9: symbol species_36; in default; initial 0
- EIF4E: symbol species_37; in default; initial 0; Ensembl ENSG00000151247
- MAP3K4: symbol species_38; in default; initial 0; Ensembl ENSG00000085511. MEKK4
- MAPK9: symbol species_39; in default; initial 0; GeneID 5601. JNK
- MAPK8: symbol species_40; in default; initial 0; GeneID 5599. JNK
- SARS, 229E
IBV infection: symbol species_41; in default; initial 0
- c8921: symbol species_42; in default; initial 0
- MAP2K1: symbol species_43; in default; initial 0; Ensembl ENSG00000169032. MKK1
- N: symbol species_44; in default; initial 0
- MAP3K1: symbol species_45; in default; initial 0; Ensembl ENSG00000095015. MEKK1
- MAPK11: symbol species_46; in default; initial 0; GeneID 5600. p38
- IFITM3 [Effectors to fight virus]: symbol species_47; initial 0; Ensembl ENSG00000142089
- MAP3K9: symbol species_48; in default; initial 0; Ensembl ENSG00000006432. MLK1
- MAP3K11: symbol species_49; in default; initial 0; Ensembl ENSG00000173327. MLK3
- MAP2K4: symbol species_50; in default; initial 0; Ensembl ENSG00000065559. MKK4
- SARS
infection: symbol species_51; in default; initial 0
- RPS6KA2: symbol species_52; in default; initial 0; Ensembl ENSG00000071242. RSK
- RPS6KA3: symbol species_53; in default; initial 0; Ensembl ENSG00000177189. RSK
- BCL2: symbol species_54; in default; initial 0; Ensembl ENSG00000171791
- FOS [default]: symbol species_55; initial 0; Ensembl ENSG00000170345. c-FOS
- SARS, MERS, 229E
infection: symbol species_56; in default; initial 0
- MAPK13: symbol species_57; in default; initial 0; GeneID 5603. p38
- ATF2: symbol species_58; in default; initial 0; Ensembl ENSG00000115966
- Apoptosis: symbol species_59; in default; initial 0
- Innate
immunity: symbol species_60; in default; initial 0
- S [default]: symbol species_61; initial 0
- 6: symbol species_62; in default; initial 0; UniProt P59634
- JUN: symbol species_63; in default; initial 0; Ensembl ENSG00000177606. AP1
- MAP2K6: symbol species_64; in default; initial 0; Ensembl ENSG00000108984. MKK6
- 7a [default]: symbol species_65; initial 0; UniProt P59635
- 3b [default]: symbol species_66; initial 0; UniProt P59633
- e11b1: symbol species_67; in default; initial 0
- d382f: symbol species_68; in default; initial 0
- MAPK10: symbol species_69; in JNK pathway; initial 0; GeneID 5602. JNK
- RAF1: symbol species_70; in default; initial 0; Ensembl ENSG00000132155

Reactions
1. id62eba7d3: SARS, MERS, 229E
infection => e5ca8
2. id589b86fe: f53ff => dd506
   stimulator: SARS
infection
3. ea117 (biochemical reaction): IFITM2 => IFITM2
   stimulator: d382f
4. id81035407: BCL2 => Apoptosis
5. id264ad72f: b9bb1 => MAP2K7
6. ida2a9cdb0: f9084 => b90b1
7. ided0c8de7: SARS, 229E
IBV infection => MAP2K7
8. ide06bd151: DDIT3 => Apoptosis
9. id3d6c0762: b90b1 => Innate
immunity
10. id54d4a9a9: SARS, 229E
IBV infection => ca580
11. ide8866e40 (biochemical reaction): IFITM1 => IFITM1
   stimulator: d382f
12. f1e34 (biochemical reaction): BST2 => BST2
   stimulator: d382f
13. id2520366d: ca580 => d382f
14. idcac13c17: e11b1 => f53ff
15. idbeaaca30: RAF1 => e5ca8
16. idda26811d: c8921 => e6b7b
17. idc1c0f088: dd506 => Cell survival 
and proliferation
18. idc72f872e (biochemical reaction): IFI27 => IFI27
   stimulator: d382f
19. id44f6de9d: f53ff => EIF4E
20. ideee7f970: f9084 => dd506
   complete inhibitor: SARS
infection
21. id79ad2aef: MAP2K4 => f53ff
22. id80dca1f4: b90b1 => Cell survival 
and proliferation
23. id81131143: ee4e9 => f9084
24. ide012a8a5: MAP2K4 => ca580
25. idac31cf2f: afd54 => ca580
26. idc07c34c7: e5ca8 => f9084
27. id63f652b7: dd506 => Protein
synthesis
28. id6fd5bed2: f53ff => d382f
29. id9808cc66: c8921 => MAP2K4
30. ide37bb3b6: ca580 => BCL2
31. id4b1d8b89: BCL2 => Autophagy
32. id392d909b: EIF4E => Protein
synthesis
33. id198c85f: e6b7b => f53ff
34. id60fca41b: f53ff => DDIT3
35. id352f2389: MAP2K7 => ca580
36. id1b1215f4: SARS, MERS, 
229E infection => e6b7b
37. id7c30bf1f: SARS, MERS, 229E
infection => f9084
38. ad2dd (biochemical reaction): IFITM3 [Effectors to fight virus] => IFITM3 [default]
   stimulator: d382f
39. idfb2829ab: SARS, MERS, 
229E infection => e11b1
40. id559f5826: d382f => Innate
immunity